EC 2.1.1.B109: tRNA (cytosine32-N3)-methyltransferase (BRENDA)

Protein in Saccharomyces cerevisiae: gene ABP140 or TRM140 [Noma 2011]
Reaction and mechanism in Saccharomyces cerevisiae: S-adenosyl-L-methionine + cytosine32 in tRNA = S-adenosyl-L-homocysteine + N3-methylcytosine32 in tRNA (the actin-binding protein ABP140 is responsible for m3C formation in both tRNAThr1, and is also active with tRNASer1. In Saccharomyces cerevisiae, 3-methylcytidine is found at position 32 of the tRNAs for Thr and Ser) [Noma 2011]
Natural substrates and products in Saccharomyces cerevisiae: S-adenosyl-L-methionine + cytosine32 in tRNASer/Thr -> S-adenosyl-L-homocysteine + N3-methylcytosine32 in tRNASer/Thr [Noma 2011]
Substrates and products in Saccharomyces cerevisiae: secondary structures of Saccharomyces cerevisiae tRNAThr1 and tRNASer1 with modified nucleosides, including 3-methylcytidine, overview [Noma 2011]; S-adenosyl-L-methionine + cytosine32 in tRNASer/Thr -> S-adenosyl-L-homocysteine + N3-methylcytosine32 in tRNASer/Thr (tRNASer1 is not methylated by Abp140p under the same condition as the methylation of tRNAThr1 in vitro, overview. Some essential factor(s) is required for m3C formation in tRNASer1; product: mass spectrometric analysis of tRNA products) [Noma 2011]
Cofactors in Saccharomyces cerevisiae: S-adenosyl-L-methionine (the conserved S-adenosyl-L-methionine binding motif in ABP140 is required for m3C formation) [Noma 2011]
Function in Saccharomyces cerevisiae: malfunction (deletion of the actin-binding sequence in ABP140 does not affect m3C formation. The yor240wDELTA strain, lacking the half of gene ABP140, hatbors tRNAs Ser and Thr that are not m3C methylated, mass spectrometric aanalysis) [Noma 2011]; subcellular localization of ABP140 to actin filaments is not involved in tRNA modification [Noma 2011]; physiological function (methyl modification of m3C32 might modulate accurate codon recognition at the A-site and the proper ribosomal positioning at the P-site. Abp140p interacts with filamentous actin and has an activity to cross-link F-actin into a bundle in vitro. In the cell, Abp140p colocalizes with cortical actin patches and cytoplasmic actin filaments, but it is not required for cell growth or organization of F-actin) [Noma 2011]
Localisation in Saccharomyces cerevisiae: actin filament (subcellular localization of Abp140p to actin filaments) [Noma 2011]
Variants in Saccharomyces cerevisiae: D466A (site-directed mutagenesis, inactive mutant) [Noma 2011]; D547A (site-directed mutagenesis, the mutant shows reduced activity compared to the wild-type) [Noma 2011]; F481A (site-directed mutagenesis, the mutant shows unaltered activity compared to the wild-type) [Noma 2011]; K559A (site-directed mutagenesis, the mutant shows unaltered activity compared to the wild-type) [Noma 2011]; deletion of the conserved region near the C-terminus, i.e. delD602-Q621 and construction of the abp140DELTA knockout strain, expression of delD602-Q621 in the null mutant strain. Complementation of the yor239wD strain with plasmid-encoded ABP140 containing various mutations, in vitro reconstitution of m3C32 by recombinant Trm140p [Noma 2011]; Y569A (site-directed mutagenesis, the mutant shows unaltered activity compared to the wild-type) [Noma 2011]
Subunits in Saccharomyces cerevisiae: homodimer (2 * 71500, about, sequence calculation) [Noma 2011]; ABP140 consists of an N-terminal actin-binding motif, a +1 frameshift site, and the C-terminal Ado-Met binding motif. The homodimer is formed through covalent linkage(s) other than disulfide bond [Noma 2011]
Molecular weight in Saccharomyces cerevisiae: 71500 Da (2 * 71500, about, sequence calculation) [Noma 2011]; 150000 Da (about, recombinant His6-tagged wild-type Abp140p, native PAGE) [Noma 2011]
pH optimum in Saccharomyces cerevisiae: 8 (assay at) [Noma 2011]
Temperature optimum in Saccharomyces cerevisiae: 30 °C (assay at) [Noma 2011]
Cloning in Saccharomyces cerevisiae: gene ABP140 or TRM140, DNA and amino acid sequence determination and analysis, expression of His6-tagged wild-type in Saccharomyces cerevisiae, expression of deletion mutant delD602-Q621 in the abp140DELTA null mutant strain [Noma 2011]
Purification in Saccharomyces cerevisiae: recombinant Abp140p from Saccharoymces cerevisiae by nickel affinity chromatography and dialysis [Noma 2011]
Names used in Saccharomyces cerevisiae: Abp140p [Noma 2011]; Trm140p [Noma 2011]

Protein in Homo sapiens: METTL2B (Q6P1Q9) (gene TRM140) [Noma 2011]
Reaction and mechanism in Homo sapiens: S-adenosyl-L-methionine + cytosine32 in tRNA = S-adenosyl-L-homocysteine + 2'-O-methylcytosine32 in tRNA (the actin-binding protein ABP140 is responsible for m3C formation in both tRNAThr1) [Noma 2011]
Natural substrates and products in Homo sapiens: S-adenosyl-L-methionine + cytosine32 in tRNASer/Thr -> S-adenosyl-L-homocysteine + N3-methylcytosine32 in tRNASer/Thr [Noma 2011]
Cofactors in Homo sapiens: S-adenosyl-L-methionine [Noma 2011]
Function in Homo sapiens: malfunction (specific reduction of m3C formation in HeLa cells by siRNA-mediated knockdown of the human orthologue of TRM14) [Noma 2011]; some partner proteins of METTL2B might be required to reconstitute m3C formation in tRNAs [Noma 2011]
Variants in Homo sapiens: short-hairpin(sh)RNA knockdown of METTL2B mRNA in HeLa cells [Noma 2011]
Subunits in Homo sapiens: ABP140 consists of an N-terminal actin-binding sequence and a C-terminal S-adenosylmethionine binding motif [Noma 2011]
Names used in Homo sapiens: Abp140p [Noma 2011]; methyltransferase-like protein 2B [Noma 2011]; METTL2B [Noma 2011]; Trm140p [Noma 2011]

Protein in Saccharomyces cerevisiae BY4742: gene ABP140 or TRM140 [Noma 2011]
Natural substrates and products in Saccharomyces cerevisiae BY4742: S-adenosyl-L-methionine + cytosine32 in tRNASer/Thr -> S-adenosyl-L-homocysteine + N3-methylcytosine32 in tRNASer/Thr [Noma 2011]
Substrates and products in Saccharomyces cerevisiae BY4742: secondary structures of Saccharomyces cerevisiae tRNAThr1 and tRNASer1 with modified nucleosides, including 3-methylcytidine, overview [Noma 2011]; S-adenosyl-L-methionine + cytosine32 in tRNASer/Thr -> S-adenosyl-L-homocysteine + N3-methylcytosine32 in tRNASer/Thr (tRNASer1 is not methylated by Abp140p under the same condition as the methylation of tRNAThr1 in vitro, overview. Some essential factor(s) is required for m3C formation in tRNASer1; product: mass spectrometric analysis of tRNA products) [Noma 2011]

References:
[Noma 2011] Noma, A.; Yi, S.; Katoh, T.; Takai, Y.; Suzuki, T.; Suzuki, T. Actin-binding protein ABP140 is a methyltransferase for 3-methylcytidine at position 32 of tRNAs in Saccharomyces cerevisiae (2011), RNA, 17, 1111-1119.